Regulon: YtrA regulon
Organism: Lactobacillus plantarum WCFS1
Source: RegPrecise 3
Regulator type: Transcription factor
Regulation mode: repressor
Size: 4 genes in 1 operons
Method: comparative genomics reconstruction; positions are relative to the first gene's start codon
Biological process: Hypothetical ABC transporter
Regulator family: GntR/Others
Regulator locus tag: lp_0325, lp_1959
Regulog: YtrA - Lactobacillaceae

Regulated operons:
Operon ytrA-ytrB-lp_1957-lp_1956
  Site: GTGTACTAGTTGTAGTAATACAC at -49 (score 6.3)
  ytrA (lp_1959): Predicted transcriptional regulator, GntR family
  ytrB (lp_1958): Predicted ABC transporter, ATP-binding protein
  lp_1957: ABC transporter, permease protein
  lp_1956: ABC transporter, permease protein
